Reaction class: N2b-N2b:*-C1b:O1b+O3a-O3a+O3a
KEGG reaction class RC02822 (atom-type changes at the reaction centre, the different atoms and the matched atoms)

Substrate-product pairs:
* Nitrite / Nitroethane

Reactions:
* Nitrite + Acetaldehyde + Hydrogen peroxide <=> Nitroethane + Oxygen + H2O (R00799)
